A biochemical reaction

Equation:
3alpha,7alpha-Dihydroxy-5beta-cholestane + NAD+ <=> 7alpha-Hydroxy-5beta-cholestan-3-one + NADH + H+

Compounds:
* NAD+ (C00003, C21H28N7O14P2)
* NADH (C00004, C21H29N7O14P2)
* H+ (C00080, H)
* 7alpha-Hydroxy-5beta-cholestan-3-one (C05451, C27H46O2)
* 3alpha,7alpha-Dihydroxy-5beta-cholestane (C05452, C27H48O2)

Substrate-product pairs:
* NAD+ / NADH (RC00001)
* 7alpha-Hydroxy-5beta-cholestan-3-one / 3alpha,7alpha-Dihydroxy-5beta-cholestane (RC00144)

Pathways:
* Primary bile acid biosynthesis (map00120)
* Metabolic pathways (map01100)

Modules:
* Bile acid biosynthesis, cholesterol => cholate/chenodeoxycholate (M00104)

Name of this reaction: 3alpha,7alpha-dihydroxy-5beta-cholestane:NAD+ oxidoreductase (B-specific)
KEGG reaction R04818

Enzymes:
* 3alpha-hydroxysteroid 3-dehydrogenase (Si-specific) (EC 1.1.1.50)

Orthologs:
* 3alpha-hydroxysteroid 3-dehydrogenase / chlordecone reductase (AKR1C4, K00037): human AKR1C4
